ML241 compound
Homo sapiens, Comparative Toxicogenomics Database, MeSH C000600805

ML241 compound results in decreased activity of protein:
- VCP (PMID 24878061)
